hsa-miR-134-3p
Homo sapiens, miRTarBase

Content: experimentally tested microRNA to target interactions; genes are those of the organism named

Repressed targets with strong evidence (2):
- FOXM1 (forkhead box M1): Luciferase reporter assay, Western blotting, qRT-PCR; PMID 31934035
- GPR137 (G protein-coupled receptor 137): Luciferase reporter assay, Western blotting, qRT-PCR; PMID 38021163

Weak evidence from HITS-CLIP, PMID 19536157 (8):
LINC02897, PXDC1, ACIN1, ABI2, POLL, EXTL3, ZBTB34, VHLL

Weak evidence from HITS-CLIP, PMID 23313552 (3):
- FOLR1 (folate receptor alpha)
- E2F2 (E2F transcription factor 2)
- ZMIZ1 (zinc finger MIZ-type containing 1)

Weak evidence from HITS-CLIP, PMID 23824327 (17):
ATP1B4 CRTAP ING1 LONRF2 LRRC3C NOVA2 NPAP1 PDP2 PXMP4 RRAGC SCOC SLC25A33 TESMIN TMED8 TRMT9B TXNRD3 WNK1

Weak evidence from HITS-CLIP, PMID 24906430 (1):
PYGO1

Weak evidence from HITS-CLIP, PMID 27418678 (1):
HOOK3

Weak evidence from PAR-CLIP, PMID 20371350 (6):
- INSIG1 (insulin induced gene 1)
- KIAA1191 (KIAA1191)
- LSM14A (LSM14A mRNA processing body assembly factor)
- PEX26 (peroxisomal biogenesis factor 26)
- RNF152 (ring finger protein 152)
- TMEM184A (transmembrane protein 184A)

Weak evidence from PAR-CLIP, PMID 21572407 (7):
SHMT1, PPP2R5C, ARC, PAICS, EXT1, PPP1R14C, UPP2

Weak evidence from PAR-CLIP, PMID 22012620 (2):
FADS6, TAFA3

Weak evidence from PAR-CLIP, PMID 22100165 (1):
RPL12

Weak evidence from PAR-CLIP, PMID 23446348 (3):
HNRNPUL1, RTL8A, ZNF529

Weak evidence from PAR-CLIP, PMID 23592263 (7):
- SYT2 (synaptotagmin 2)
- ASCL2 (achaete-scute family bHLH transcription factor 2)
- WNK2 (WNK lysine deficient protein kinase 2)
- CYP2W1 (cytochrome P450 family 2 subfamily W member 1)
- TM6SF2 (transmembrane 6 superfamily member 2)
- FASTK (Fas activated serine/threonine kinase)
- SHMT2 (serine hydroxymethyltransferase 2)

Weak evidence from PAR-CLIP, PMID 24398324 (1):
- ACVR2B (activin A receptor type 2B)

Weak evidence from PAR-CLIP, PMID 26701625 (7):
- YWHAZ (tyrosine 3-monooxygenase/tryptophan 5-monooxygenase activation protein zeta)
- PFN1 (profilin 1)
- FOXK1 (forkhead box K1)
- MAFK (MAF bZIP transcription factor K)
- INAFM1 (InaF motif containing 1)
- EIF4H (eukaryotic translation initiation factor 4H)
- ADM2 (adrenomedullin 2)

Weak evidence from PAR-CLIP, PMID 27292025 (3):
ATP5F1A, POTEG, POTEM
